Riboflavin biosynthesis in Photorhabdus laumondii subsp. laumondii (strain DSM 15139 / CIP 105565 / TT01) (Photorhabdus luminescens subsp. laumondii)

Class: Cofactor biosynthesis

Sub-pathway: 2-hydroxy-3-oxobutyl phosphate from D-ribulose 5-phosphate
Step 1 of 1: 3,4-dihydroxy-2-butanone 4-phosphate synthase, gene ribB (plu3963), UniProt Q7N0C8, EC 4.1.99.12
  D-ribulose 5-phosphate = (2S)-2-hydroxy-3-oxobutyl phosphate + formate + H(+) [RHEA:18457]
  Cofactors: Mg(2+), Mn(2+)
  Function: Catalyzes the conversion of D-ribulose 5-phosphate to formate and 3,4-dihydroxy-2-butanone 4-phosphate.
  Evidence for the pathway: by sequence model

Sub-pathway: riboflavin from 2-hydroxy-3-oxobutyl phosphate and 5-amino-6-(D-ribitylamino)uracil
Step 1 of 2: 6,7-dimethyl-8-ribityllumazine synthase, gene ribH (plu3898), UniProt Q7N0I9, EC 2.5.1.78
  (2S)-2-hydroxy-3-oxobutyl phosphate + 5-amino-6-(D-ribitylamino)uracil = 6,7-dimethyl-8-(1-D-ribityl)lumazine + phosphate + 2 H2O + H(+) [RHEA:26152]
  Evidence for the pathway: by sequence model
